SynGO synapse annotation of Slc6a11
Organism: Rattus norvegicus
Type: Gene Ontology causal activity model
Rationale: Immunogold localization of GAT3 in presynaptic terminals and primarly in perisynaptic astrocytic processes (PAPs). Heterogeneous distribution of GATs at cortical symmetric synapses (layer II/III of the first somatic sensory cortex) (fig. 1).. Experimental description: "Post-embedding was performed by osmium-free embedding method (Phend etal.,1995) as described (Melone et al., 2013) on sections from four rat brains". Figure 1 legend
Gene products: Slc6a11

Annotated activities:
1. activity of Slc6a11 [PMID 25120439]
   occurs in: presynaptic membrane (part of GABA-ergic synapse (part of cerebral cortex)) [PMID 25120439]